EC 2.3.1.67: 1-alkylglycerophosphocholine O-acetyltransferase (BRENDA) (part 2 of 3)
Inhibitors (-) in Mus musculus: 3-chloro-1-(4,5-dichloro-2-methoxyphenyl)-4-(2-hydroxyanilino)-1H-pyrrole-2,5-dione [Tarui 2014]; 3-chloro-4-(morpholin-4-yl)-1-(4-phenoxyphenyl)-1H-pyrrole-2,5-dione [Tarui 2014]; butyl 4-(3,4-dichloro-2,5-dioxo-2,5-dihydro-1H-pyrrol-1-yl)benzoate (83.0% inhibition at 0.02 mM) [Tarui 2014]; methyl 4-(3,4-dichloro-2,5-dioxo-2,5-dihydro-1H-pyrrol-1-yl)benzoate [Tarui 2014]; methyl 4-[3-chloro-2,5-dioxo-4-(4-sulfamoylanilino)-2,5-dihydro-1H-pyrrol-1-yl]benzoate [Tarui 2014]; identification of LPCAT2-specific inhibitors in order to ameliorate platelet-activating factor-related infl ammatory diseases: N-phenylmaleimide derivatives are selected from a 174000-compound library using fluorescence-based high-throughput screening followed by the evaluation of the effects on LPCAT1 and LPCAT2 activities, cell viability, and cellular platelet-activating factor production. The selected compounds have low inhibitory effects on enzyme LPCAT1 activity which is mostly expressed in the lungs where it produces platelet-activating factor, indicating that adverse effects on respiratory functions may be avoided. Structure-activity relationship, overview [Tarui 2014]; propan-2-yl 4-(3,4-dichloro-2,5-dioxo-2,5-dihydro-1H-pyrrol-1-yl)benzoate (95.5% inhibition at 0.02 mM) [Tarui 2014]; propan-2-yl 4-(3-chloro-2,5-dioxo-2,5-dihydro-1H-pyrrol-1-yl)benzoate (compound competes with acetyl-CoA for the inhibition of isoform LPCAT2 lyso-PAFAT activity and suppresses platelet-activating factor biosynthesis in mouse peritoneal macrophages stimulated with a calcium ionophore. The compound has low inhibitory effects on isoform LPCAT1 activity) [Tarui 2014]; propan-2-yl 4-[3-chloro-4-(2-hydroxyanilino)-2,5-dioxo-2,5-dihydro-1H-pyrrol-1-yl]benzoate (82.4% inhibition at 0.02 mM) [Tarui 2014]; propan-2-yl 4-[3-chloro-4-(morpholin-4-yl)-2,5-dioxo-2,5-dihydro-1H-pyrrol-1-yl]benzoate [Tarui 2014]; propyl 4-(3,4-dichloro-2,5-dioxo-2,5-dihydro-1H-pyrrol-1-yl)benzoate (86.7% inhibition at 0.02 mM) [Tarui 2014]
IC50 in Mus musculus: 0.003 mM for 3-decanoyloxy-2-methoxy-5-methyl-1,4-benzoquinone (pH 6.9, 37°C) [Yamazaki 2013]; 0.02 mM for 2-methoxy-5-methyl-3-tetradecanoyloxy-1,4-benzoquinone (pH 6.9, 37°C) [Yamazaki 2013]; 0.101 mM for 2-methoxy-1,3,4-trihydroxy-5-methylbenzene (pH 6.9, 37°C) [Yamazaki 2013]; 0.109 mM for 3-hydroxy-2-methoxy-5-methyl-1,4-benzoquinone (pH 6.9, 37°C) [Yamazaki 2013]; 0.121 mM for 3-acetoxy-2-methoxy-5-methyl-1,4-benzoquinone (pH 6.9, 37°C) [Yamazaki 2013]; 0.139 mM for 3-hexanoyloxy-2-methoxy-5-methyl-1,4-benzoquinone (pH 6.9, 37°C) [Yamazaki 2013]; 0.166 mM for 3,4-dihydroxy-1,2-dimethoxy-5-methylbenzene (pH 6.9, 37°C) [Yamazaki 2013]; 0.183 mM for myristic acid (pH 6.9, 37°C) [Yamazaki 2013]; 0.391 mM for 2-methoxy-5-methyl-3-octadecanoyloxy-1,4-benzoquinone (pH 6.9, 37°C) [Yamazaki 2013]; 0.419 mM for dodecanoic acid (pH 6.9, 37°C) [Yamazaki 2013]; 0.5 mM for palmitic acid (pH 6.9, 37°C) [Yamazaki 2013]; 0.5 mM for octanoic acid (pH 6.9, 37°C) [Yamazaki 2013]; 0.5 mM for Decanoic acid (pH 6.9, 37°C) [Yamazaki 2013]; 0.5 mM for 2-methoxy-5-methyl-1,3,4-triacetoxybenzene (pH 6.9, 37°C) [Yamazaki 2013]; 0.5 mM for 1,4-diacetoxy-2-methoxy-5-methyl-3-tetradecanoyloxybenzene (pH 6.9, 37°C) [Yamazaki 2013]
KM in Mus musculus: 0.0824 mM for acetyl-CoA (apparent KM) [Harayama 2008]; 0.1282 mM for 1-O-hexadecyl-sn-glycero-3-phosphocholine (apparent KM) [Harayama 2008]
Specific activity in Mus musculus: transcript level and enzyme activity elevated in spinal cord of experimental allergic encephalomyelitis (EAE) mice, correlation with disease severity, accumulation of platelet-activating factor dependent on the group IVA cytosolic PLA2/LysoPAFAT present in infiltrating macrophages and activated microglia [Kihara 2008]; 0.000017 µmol/min/mg (brain, Ca2+ independent lyso-PAF AT activity in the presence of EDTA, in the presence of Ca2+ 0.000104) [Harayama 2008]; 0.000104 µmol/min/mg (spleen, Ca2+ independent lyso-PAF AT activity in the presence of EDTA, in the presence of Ca2+ 0.000470) [Harayama 2008]; 0.00033 µmol/min/mg (lung, Ca2+ independent lyso-PAF AT activity in the presence of EDTA, in the presence of Ca2+ 0.000452) [Harayama 2008]
Function in Mus musculus: physiological function (activities of phospholipase A2 and acetyl-CoA:lyso-PAF acetyltransferase (LysoPAFAT) are elevated in the spinal cord of experimental allergic encephalomyelitis (EAE) mice, an animal model for multiple sclerosis, compared with those of naive mice and correlate with disease severity) [Kihara 2008]; physiological function (in inflammatory and allergic processes, platelet-activating factor, PAF, is biosynthesized in specific enzymatic reactions, which involve acetyl-CoA:lyso-PAF acetyltransferases) [Yamazaki 2013]; metabolism (platelet-activating factor is synthesized rapidly in the remodeling pathway from its precursor membrane phospholipid, 1-O-alkyl-2-acyl-sn-glycero-3-phosphocholine, involving the enzyme) [Morimoto 2014]; physiological function (platelet-activating factor (PAF), a potent proinflammatory lipid mediator, is synthesized rapidly in response to extracellular stimuli by the activation of acetyl-CoA:lyso-PAF acetyltransferase, lyso-PAFAT. The enzyme is rapidly phosphorylated after methylcarbamylplatelet-activating factor stimulation to enhance its enzymatic activity) [Morimoto 2014]; evolution (two entities of lyso-PAFAT belonging to the 1-acylglycerol-3-phosphate O-acyltransferase (AGPAT) family: a constitutively expressed lyso-PAFAT, LPCAT1,and an inducible lyso-PAFAT, LPCAT2. LPCAT1 is mainly expressed in the lungs and produces PAF and dipalmitoyl-phosphatidylcholine, which is a main component of a pulmonary surfactant essential for respiration. LPCAT2 is mainly expressed in inflammatory cells and also possesses biosynthetic activities for PAF and cellular membrane phosphatidylcholine) [Tarui 2014]; metabolism (following extracellular stimulation, platelet-activating factor is rapidly biosynthesized via a remodeling pathway in inflammatory cells such as macrophages and neutrophils. In the remodeling pathway, one of the membrane phospholipids, 1-O-alkyl-2-acyl-sn-glycero-3-phosphocholine is hydrolyzed by phospholipase A2 to produce free fatty acids and lyso-PAF (1-O-alkyl-2-hydroxy-sn-glycero-3-phosphocholine). Acetyl-CoA:lyso-PAF acetyltransferase (lyso-PAFAT) subsequently converts lyso-PAF to PAF, which is rapidly degraded to lyso-PAF and acetic acid by PAF acetylhydrolases, terminating its effects) [Tarui 2014]; physiological function (platelet-activating factor (PAF) is a potent pro-inflammatory phospholipid mediator. In response to extracellular stimuli, PAF is rapidly biosynthesized by lyso-PAF acetyltransferase. Under inflammatory conditions, LPCAT2, but not LPCAT1, is activated and upregulated to produce the platelet-activating factor) [Tarui 2014]
Expression in Mus musculus: down-regulated (3-hexanoyloxy-2-methoxy-5-methyl-1,4-benzoquinone, 3-decanoyloxy-2-methoxy-5-methyl-1,4-benzoquinone, and 2-methoxy-5-methyl-3-tetradecanoyloxy-1,4-benzoquinone also inhibit the expression of the enzyme mRNA) [Yamazaki 2013]; fatty acid esters of fumigatin reduce lipopolysaccharide-stimulated transcription of lyso-PAF acetyltransferase/LPCAT2 mRNA in bone marrow-derived macrophages [Yamazaki 2013]; up-regulated (stimulation of enzyme expression by lipopolysaccharides) [Yamazaki 2013]; up-regulated (under inflammatory conditions, LPCAT2, but not LPCAT1, is activated and upregulated to produce the platelet-activating factor) [Tarui 2014]
Localisation in Mus musculus: microsome (microsomal protein with three putative membrane-spanning domains) [Shindou 2007]; microsome [Harayama 2008]
Source tissue in Mus musculus: IC-21 cell (peritoneal macrophage) [Svetlov 1997]; central nervous system (primary cultured cells of) [Kihara 2008]; microglia (mRNA and protein expressed in) [Kihara 2008]; microglia (mRNA transcript and protein are predominatly expressed in experimental allergic encephalomyelitis (EAE) mice) [Kihara 2008]; spinal cord (experimental allergic encephalomyelitis (EAE) mice, after 12d, 19d, and 34d removed) [Kihara 2008]; spinal cord (enzymatic activity and mRNA transcripts are elevated in experimental allergic encephalomyelitis (EAE) mice) [Kihara 2008]; brain [Harayama 2008]; lung [Harayama 2008]; spleen [Harayama 2008]; macrophage (bone marrow-derived) [Yamazaki 2013]; macrophage [Tarui 2014]
Post-translational modification in Mus musculus: phosphoprotein (stimulation by either platelet-activating factor or ATP results in PKCalpha-mediated phosphorylation of the enzyme at Ser34 causing augmentation of Vmax with minimal Km change. The enzyme is rapidly phosphorylated after methylcarbamylplatelet-activating factor stimulation to enhance its enzymatic activity) [Morimoto 2014]
Variants in Mus musculus: F174A (mutation of hydrophobic residue for measuring the remaining activity using acetyl-CoA and palmitoyl-CoA as acyl donors) [Harayama 2008]; I160A (mutation of hydrophobic residue for measuring the remaining activity using acetyl-CoA and palmitoyl-CoA as acyl donors) [Harayama 2008]; I162A (mutation of hydrophobic residue for measuring the remaining activity using acetyl-CoA and palmitoyl-CoA as acyl donors) [Harayama 2008]; I167A (mutation of hydrophobic residue for measuring the remaining activity using acetyl-CoA and palmitoyl-CoA as acyl donors) [Harayama 2008]; I170A (mutation of hydrophobic residue for measuring the remaining activity using acetyl-CoA and palmitoyl-CoA as acyl donors) [Harayama 2008]; L166A (mutation of hydrophobic residue for measuring the remaining activity using acetyl-CoA and palmitoyl-CoA as acyl donors) [Harayama 2008]; V173A (mutation of hydrophobic residue for measuring the remaining activity using acetyl-CoA and palmitoyl-CoA as acyl donors) [Harayama 2008]; V175A (mutation of hydrophobic residue for measuring the remaining activity using acetyl-CoA and palmitoyl-CoA as acyl donors) [Harayama 2008]; W163A (mutation of hydrophobic residue for measuring the remaining activity using acetyl-CoA and palmitoyl-CoA as acyl donors) [Harayama 2008]; Y169A (mutation of hydrophobic residue for measuring the remaining activity using acetyl-CoA and palmitoyl-CoA as acyl donors) [Harayama 2008]
Molecular weight in Mus musculus: 60000 Da (determined by SDS-PAGE and Western Blot analysis) [Harayama 2008]
pH optimum in Mus musculus: 6.9 (assay at) [Svetlov 1997, Yamazaki 2013]; 7.4 (assay at) [Kihara 2008, Morimoto 2014, Tarui 2014]; 7.4 (activity assay) [Harayama 2008]
Temperature optimum in Mus musculus: 37 °C (assay at) [Svetlov 1997, Kihara 2008, Yamazaki 2013, Morimoto 2014, Tarui 2014]
Cloning in Mus musculus: for transfection of CHO-K1 cells [Harayama 2008]; gene Lpcat2, quantitative realtime PCR exprssion analysis [Yamazaki 2013]; stable recombinant enzyme expression in RAW264.7 cells, recombinant expression in CHO-S-PAFR cells [Morimoto 2014]; gene LPCAT2, recombinant expression of FLAG-tagged mouse LPCAT2 in CHO cells, stable recombinant enzyme expression in RAW264.7 cells [Tarui 2014]
Purification in Mus musculus: LPCAT1 is partially purified from microsomes from mouse tissue using a DEAE-Sepharose column [Harayama 2008]
Application in Mus musculus: medicine (metabolic role in inflammatory disorders using experimental allergic encephalomyelitis (EAE), an animal model for multiple sclerosis (MS)) [Kihara 2008]; medicine (inhibitors 3-decanoyloxy-2-methoxy-5-methyl-1,4-benzoquinone and 2-methoxy-5-methyl-3-tetradecanoyloxy-1,4-benzoquinone at 2.5 mg/kg shod significant, 47.9-51.7%, inhibition in the carrageenan-induced mouse paw edema test, stronger than that of prednisolone at 10 mg/kg) [Yamazaki 2013]; analysis (procedure for identification of LPCAT2-specific inhibitors via high-throughput screening) [Tarui 2014]; drug development (identification of LPCAT2-specific inhibitors in order to ameliorate PAF-related inflammatory diseases, fluorescence-based high-throughput library screening) [Tarui 2014]
Names used in Mus musculus: acetyl-coenzyme A:1-alkyl-2-lyso-sn-glycero-3-phosphocholine acetyltransferase [Shindou 2005]; acetyl-CoA:lyso-PAF acetyltransferase [Shindou 2007, Yamazaki 2013, Morimoto 2014, Tarui 2014]; lyso-PAF acetyltransferase:LPC acyltransferase 1 [Shindou 2007]; mLysoPAFAT/LPCAT2 [Shindou 2007]; acetyl-CoA:lysoPAF acetyltransferase [Kihara 2008]; lyso-PAF acetyltransferase [Kihara 2008, Harayama 2008, Yamazaki 2013]; lysoPAFAT [Kihara 2008]; LPCAT1 (Ca2+ independent lyso-PAF acetyltransferase) [Harayama 2008]; lyso-PAF AT [Harayama 2008]; lysophosphatidylcholine acyltransferase 1 [Harayama 2008]; acetyl-CoA:1-O-alkyl-sn-glycero-3-phosphocholine acetyltransferase [Yamazaki 2013]; LPCAT2 [Yamazaki 2013, Morimoto 2014, Tarui 2014]; lysophosphatidylcholine acyltransferase (LPCAT2)/lyso-PAF acetyltransferase [Yamazaki 2013]; lyso-PAFAT [Morimoto 2014, Tarui 2014]

Protein in Rattus norvegicus: studied in [Lee 1986, Gomez-Cambronero 1986, Lee 1985, Wykle 1980, Gomez-Cambronero 1985a, Gomez-Cambronero 1985b, Yamazaki 1994, Yanoshita 1996, Nagumo 1999, Ihara 1993, Yamazaki 2013]
Substrates and products in Rattus norvegicus: acetyl-CoA + 1-palmitoyl-2-lyso-sn-glycero-3-phosphocholine -> CoA + 2-acetyl-1-palmitoyl-sn-glycero-3-phosphocholine (12% of the activity observed in presence of alkyl-lyso-sn-glycero-phosphocholine) [Gomez-Cambronero 1986]; acetyl-CoA + alkyl-sn-glycero-3-phosphocholine -> CoA + 2-acetyl-1-alkyl-sn-glycero-3-phosphocholine [Gomez-Cambronero 1986, Wykle 1980, Gomez-Cambronero 1985a, Gomez-Cambronero 1985b, Nagumo 1999, Ihara 1993]; oleoyl-CoA + alkyl-lyso-glycero-3-phosphoethanolamine -> CoA + 1-alkyl-2-oleoyl-glycero-3-phosphoethanolamine (10% of the activity observed in presence of acetyl-CoA) [Gomez-Cambronero 1986]; palmitoyl-CoA + alkyl-lyso-glycero-3-phosphoethanolamine -> CoA + acetyl-2-palmitoyl-glycero-3-phosphoethanolamine (5% of the activity observed in presence of acetyl-CoA) [Gomez-Cambronero 1986]; acetyl-CoA + 1-palmitoyl-2-lyso-sn-glycero-3-phosphocholine -> CoA + 2-acetyl-1-palmitoyl-sn-glycero-3-phosphocholine (rate reduced to 50%) [Lee 1985]; acetyl-CoA + alkyl-lyso-glycero-3-phosphoethanolamine -> CoA + 2-acetyl-alkyl-glycero-3-phosphoethanolamine (least enzyme activity) [Lee 1985]; acetyl-CoA + alkyl-lyso-monomethylethanamine -> ? [Lee 1985]; acetyl-CoA + alkyl-lyso-N',N'-dimethylethanamine -> ? [Lee 1985]; acetyl-CoA + alkyl-sn-glycero-3-phosphocholine -> CoA + 2-acetyl-1-alkyl-sn-glycero-3-phosphocholine (the higher the degree of methylation of the nitrogen base, the lower the enzyme activity) [Lee 1985]; acetyl-CoA + alkyl-sn-glycero-3-phosphocholine -> CoA + 2-acetyl-1-alkyl-sn-glycero-3-phosphocholine (the longer the acyl-CoA length, the smaller the values of apparent Km and Vmax) [Lee 1985]; acetyl-CoA + alkyl-sn-glycero-3-phosphocholine -> CoA + 2-acetyl-1-alkyl-sn-glycero-3-phosphocholine (alkyl-lyso-sn-glycero-3-phosphocholine is preferred to its saturated counterpart as substrate) [Lee 1985]; acetyl-CoA + octadecyl-lyso-sn-glycero-3-phosphocholine -> CoA + 2-acetyl-1-octadecyl-sn-glycero-3-phosphocholine [Lee 1985, Yanoshita 1996]; butyryl-CoA + 1-alkyl-2-lyso-sn-glycero-3-phosphocholine -> 2-butyryl-1-alkyl-sn-glycero-3-phosphocholine [Lee 1985]; hexanoyl-CoA + 1-alkyl-2-lyso-sn-glycero-3-phosphocholine -> 2-hexanoyl-1-alkyl-sn-glycero-3-phosphocholine [Lee 1985]; propionyl-CoA + alkyl-lyso-glycero-phosphocholine -> CoA + 2-propionyl-1-alkyl-sn-glycero-3-phosphocholine [Lee 1985]; acetyl-CoA + 1-palmitoyl-2-lyso-sn-glycero-3-phosphocholine -> CoA + 2-acetyl-1-palmitoyl-sn-glycero-3-phosphocholine (rate of synthesis is 55% of the rate observed with the ether linked substrate) [Wykle 1980]
Substrates and products in Rattus norvegicus: acetyl-CoA + acyl-lyso-glycero-3-phosphocholine -> CoA + acetyl-acyl-glycero-3-phosphocholine (worse substrate than alkyl-lyso-glycero-3-phosphocholine) [Wykle 1980]
Metals and ions in Rattus norvegicus: Ca2+ (activation reversed by addition of EGTA in excess of Ca2+, Ca2+ reduces the apparent Km for acetyl-CoA, maximum effect between 0.0001 and 0.01 mM, the action of Ca2+ seems to be independent of the presence of calmodulin or phosphorylation) [Gomez-Cambronero 1985b]
Activators (+) in Rattus norvegicus: AMP-dependent protein kinase (activity increases 2-3fold in presence of MgATP2-, activation is reversible, stimulation is optimal with 30 U/ml protein kinase) [Gomez-Cambronero 1985a]
Inhibitors (-) in Rattus norvegicus: sodium dodecylsulfate (inactivation at 0.1%) [Gomez-Cambronero 1986]; Urea (inactivation at 8 mM) [Gomez-Cambronero 1986]; palmitoyllyso-glycero-3-phosphocholine (competitive inhibitor for alkyl-sn-glycero-3-phosphocholine) [Lee 1985]; CaCl2 (15% inhibition) [Wykle 1980]; diisopropylfluorophosphate (98% inhibition at 10 mM) [Wykle 1980]; EGTA [Wykle 1980]; MgCl2 (98% inhibition) [Wykle 1980]; MnCl2 (50% inhibition) [Wykle 1980]; p-bromophenacyl bromide (90% inhibition at 0.1 mM) [Wykle 1980]; palmitoyl-CoA (85% inhibition at 10 uM due to detergent effect) [Wykle 1980]; Triton X-100 (75 and 95% inhibition at 0.2 and 0.6 mM respectively due to detergent) [Wykle 1980]; Trifluoperazine [Gomez-Cambronero 1985b]; acetyl-salicylic acid (weak inhibition) [Yamazaki 1994]; baicalein (IC50: 0.148 mM) [Yamazaki 1994]; chiyusaponin (IC50: 0.2 mM) [Yamazaki 1994]; honokiol (IC50: 0.15 mM) [Yamazaki 1994]; indomethacin (weak inhibition at 1 mM) [Yamazaki 1994]; magnolol (IC50: 0.15 mM) [Yamazaki 1994]; nordihydroguaiaretic acid (IC50: 0.29 mM) [Yamazaki 1994]; 4-(1-Naphthylvinyl)pyridine (IC50: 0.043 mM) [Yanoshita 1996]; luteolin (IC50: 0.045 mM) [Yanoshita 1996]; quercetin (IC50: 0.08 mM) [Yanoshita 1996]; 1-methoxyphaseolidin (IC50: 0.048 mM) [Nagumo 1999]; 1-methoxyphaseolin (IC50: 0.057 mM) [Nagumo 1999]; 6,8-diprenylgenistein (IC50: 0.019 mM) [Nagumo 1999]; licoricidin (IC50: 0.0077 mM) [Nagumo 1999]; dexamethasone (2 mg/kg for 3 days in liver and spleen) [Ihara 1993]; medroxyprogesterone (50 mg/kg in liver) [Ihara 1993]; 2-methoxy-5-methyl-3-tetradecanoyloxy-1,4-benzoquinone (derivative of a metabolite from Penicillium sp. F33 , strong inhibition. Compound also significantly suppresses the gene expression of lyso-PAF acetyltransferase/LPCAT2 in mouse bone marrow-derived macrophages stimulated by lipopolysaccharide) [Yamazaki 2013]; 3-decanoyloxy-2-methoxy-5-methyl-1,4-benzoquinone (derivative of a metabolite from Penicillium sp. F33 , strong inhibition. Compound also significantly suppresses the gene expression of lyso-PAF acetyltransferase/LPCAT2 in mouse bone marrow-derived macrophages stimulated by lipopolysaccharide) [Yamazaki 2013]; tetradecanoic acid [Yamazaki 2013]
IC50 in Rattus norvegicus: 0.148 mM for baicalein (IC50: 0.148 mM) [Yamazaki 1994]; 0.15 mM for honokiol (IC50: 0.15 mM) [Yamazaki 1994]; 0.15 mM for magnolol (IC50: 0.15 mM) [Yamazaki 1994]; 0.2 mM for chiyusaponin (IC50: 0.2 mM) [Yamazaki 1994]; 0.29 mM for nordihydroguaiaretic acid (IC50: 0.29 mM) [Yamazaki 1994]; 0.043 mM for 4-(1-Naphthylvinyl)pyridine (IC50: 0.043 mM) [Yanoshita 1996]; 0.045 mM for luteolin (IC50: 0.045 mM) [Yanoshita 1996]; 0.08 mM for quercetin (IC50: 0.08 mM) [Yanoshita 1996]; 0.0077 mM for licoricidin (IC50: 0.0077 mM) [Nagumo 1999]; 0.019 mM for 6,8-diprenylgenistein (IC50: 0.019 mM) [Nagumo 1999]; 0.048 mM for 1-methoxyphaseolidin (IC50: 0.048 mM) [Nagumo 1999]; 0.057 mM for 1-methoxyphaseolin (IC50: 0.057 mM) [Nagumo 1999]; 0.003 mM for 3-decanoyloxy-2-methoxy-5-methyl-1,4-benzoquinone (pH 6.9, 37°C) [Yamazaki 2013]; 0.02 mM for 2-methoxy-5-methyl-3-tetradecanoyloxy-1,4-benzoquinone (pH 6.9, 37°C) [Yamazaki 2013]; 0.183 mM for tetradecanoic acid (pH 6.9, 37°C) [Yamazaki 2013]
KM in Rattus norvegicus: 0.137 mM for acetyl-CoA [Gomez-Cambronero 1986]; 0.02 mM for hexanoyl-CoA [Lee 1985]; 0.046 mM for butyryl-CoA [Lee 1985]; 0.128 mM for propionyl-CoA [Lee 1985]; 0.173 mM for acetyl-CoA [Lee 1985]; 0.067 mM for acetyl-CoA [Wykle 1980]; 0.274 mM for acetyl-CoA (Km is induced to 0.118 mM in presence of Ca2+) [Gomez-Cambronero 1985b]
Specific activity in Rattus norvegicus: 0.317 µmol/min/mg [Gomez-Cambronero 1986]; 0.0002 µmol/min/mg (liver) [Wykle 1980]; 0.0002 µmol/min/mg (kidney cortex) [Wykle 1980]; 0.002 µmol/min/mg (kidney medulla) [Wykle 1980]; 0.0026 µmol/min/mg (bone marrow) [Wykle 1980]; 0.0039 µmol/min/mg (lymph nodes) [Wykle 1980]; 0.004 µmol/min/mg (lung) [Wykle 1980]; 0.004 µmol/min/mg (thymus) [Wykle 1980]; 0.01 µmol/min/mg (spleen microsome) [Wykle 1980]; 0.0021 µmol/min/mg (A23187 stimulated cell) [Yanoshita 1996]; 0.0004 µmol/min/mg (liver specific activity is reduced in presence of dexamethasone and medroxyprogesterone) [Ihara 1993]; 0.001 µmol/min/mg (spleen specific activity is reduced in presence of dexamethasone) [Ihara 1993]
Localisation in Rattus norvegicus: microsome [Lee 1986, Gomez-Cambronero 1986, Lee 1985, Wykle 1980, Gomez-Cambronero 1985a, Gomez-Cambronero 1985b, Yamazaki 1994, Ihara 1993, Yamazaki 2013]
Source tissue in Rattus norvegicus: spleen [Lee 1986, Gomez-Cambronero 1986, Lee 1985, Wykle 1980, Gomez-Cambronero 1985a, Gomez-Cambronero 1985b, Yamazaki 1994, Ihara 1993, Yamazaki 2013]; liver [Gomez-Cambronero 1986, Wykle 1980, Ihara 1993]; bone marrow [Wykle 1980]; lung [Wykle 1980, Ihara 1993]; lymph node [Wykle 1980]; renal cortex [Wykle 1980]; renal medulla [Wykle 1980]; thymus [Wykle 1980]; RBL-2H3 cell (mastocytoma cell, mucosal-type) [Yanoshita 1996, Nagumo 1999]; uterus [Ihara 1993]
Subunits in Rattus norvegicus: x * 29000, SDS-PAGE and affinity labelling experiments [Gomez-Cambronero 1986]
Molecular weight in Rattus norvegicus: 29000 Da (x * 29000, SDS-PAGE and affinity labelling experiments) [Gomez-Cambronero 1986]; 800000 Da (MW after gel filtration, aggregate of several proteins or protein aggregates coated with lipids) [Gomez-Cambronero 1986]
pH optimum in Rattus norvegicus: 8.4 (assay at) [Lee 1986]; 8 [Gomez-Cambronero 1986]; 6.9 (assay at) [Wykle 1980, Yanoshita 1996, Nagumo 1999]; 7.4 (assay at) [Gomez-Cambronero 1985a, Gomez-Cambronero 1985b]; 7.5 (assay at) [Ihara 1993]
Temperature optimum in Rattus norvegicus: 23 °C (assay at) [Lee 1986]; 37 °C (assay at) [Wykle 1980, Yamazaki 1994, Yanoshita 1996, Ihara 1993]
Stability in Rattus norvegicus: stable to lyophilization [Gomez-Cambronero 1986]
Purification in Rattus norvegicus: solubilization in sodium deoxycholate, precipitation by ammonium sulfate, ultragel AcA-22 chromatography, DEAE-sepharose CL-6B chromatography, covalent chromatography with thiopropyl-sepharose 6B [Gomez-Cambronero 1986]
Names used in Rattus norvegicus: acetyl-CoA:lyso-PAF acetyltransferase [Yamazaki 2013]; LPCAT2 [Yamazaki 2013]

Protein in Oryctolagus cuniculus: studied in [Roy Baker 1998, Kudolo 1995, Baker 1996, Sugatani 2004]
Substrates and products in Oryctolagus cuniculus: acetyl-CoA + 1-acyl-sn-glycero-3-phosphate -> CoA + 2-acetyl-1-acyl-sn-glycero-3-phosphate [Roy Baker 1998]; acetyl-CoA + 1-acyl-sn-glycero-3-phosphocholine -> CoA + 2-acetyl-1-acyl-sn-glycero-3-phosphocholine [Roy Baker 1998]; acetyl-CoA + 1-alkyl-sn-glycero-3-phosphocholine -> CoA + 2-acetyl-1-alkyl-sn-glycero-3-phosphocholine [Roy Baker 1998]; acetyl-CoA + 1-O-alkyl-sn-glycero-3-phosphate -> CoA + 2-acetyl-1-alkyl-6-phosphate [Roy Baker 1998]; acetyl-CoA + alkyl-sn-glycero-3-phosphocholine -> CoA + 2-acetyl-1-alkyl-sn-glycero-3-phosphocholine [Roy Baker 1998, Baker 1996]; acetyl-CoA + hexadecyl-lyso-sn-glycero-3-phosphocholine -> CoA + 2-acetyl-1-hexadecyl-sn-glycero-3-phosphocholine [Kudolo 1995]
Inhibitors (-) in Oryctolagus cuniculus: 1-acyl-sn-glycero-3-phosphate (competitive inhibition for 1-alkyl-sn-glycero-3-phosphate) [Roy Baker 1998]; oleic acid (1-acyl lysolipids less inhibited than the 1-alkyl species) [Roy Baker 1998]; oleoyl-CoA (45-55% inhibition) [Roy Baker 1998]; serine/threonine phosphatase (diminishes rates of acetylation for 1-alkyl-sn-glycero-3-phosphocholine and 1-acyl-sn-glycero-3-phosphocholine) [Roy Baker 1998]; MgATP2- (32% and 54% inhibition at 0.125 and 1 mM respectively in neuronal nuclear fraction) [Baker 1996]; oleoyl-CoA (16% and 36% inhibition at 0.002 and 0.01 mM respectively in neuronal nuclear fraction) [Baker 1996]; (-)-epicatechin-3-O-gallate (IC50: 0.072 mM) [Sugatani 2004]; (-)-epigallocatechin (IC50: 0.073 mM) [Sugatani 2004]; (-)-epigallocatechin-3-O-gallate (IC50: 0.046 mM) [Sugatani 2004]; (4,4',5,5',6,6'-hexahydroxybiphenyl-2,2'-diyl)bis[(2R,3R)-5,7-dihydroxy-3,4-dihydro-2H-chromene-2,3-diyl] bis(3,4,5-trihydroxybenzoate) [Sugatani 2004]; 1,2,3,4,6-pentagalloyl-beta-D-glucose (IC50: 0.026 mM) [Sugatani 2004]; farnesyl gallate (IC50: 0.066 mM) [Sugatani 2004]; geranyl gallate (IC50: 0.089 mM) [Sugatani 2004]; n-dodecyl gallate (IC50: 0.091 mM) [Sugatani 2004]; procyanidin B-2,3,3'-di-O-gallate (IC50: 0.031 mM) [Sugatani 2004]; procyanidin B-5,3,3'-di-O-gallate (IC50: 0.024 mM) [Sugatani 2004]; theaflavin (IC50: 0.032 mM) [Sugatani 2004]; theaflavin-3'-O-gallate (IC50: 0.039 mM) [Sugatani 2004]; theaflavin-3,3'-di-O-gallate (IC50: 0.028 mM) [Sugatani 2004]; theaflavin-3-O-gallate (IC50: 0.058 mM) [Sugatani 2004]; theasinensin A (IC50: 0.029 mM) [Sugatani 2004]
IC50 in Oryctolagus cuniculus: 0.024 mM for procyanidin B-5,3,3'-di-O-gallate (IC50: 0.024 mM) [Sugatani 2004]; 0.026 mM for 1,2,3,4,6-pentagalloyl-beta-D-glucose (IC50: 0.026 mM) [Sugatani 2004]; 0.028 mM for theaflavin-3,3'-di-O-gallate (IC50: 0.028 mM) [Sugatani 2004]; 0.029 mM for (4,4',5,5',6,6'-hexahydroxybiphenyl-2,2'-diyl)bis[(2R,3R)-5,7-dihydroxy-3,4-dihydro-2H-chromene-2,3-diyl] bis(3,4,5-trihydroxybenzoate) (IC50: 0.029 mM) [Sugatani 2004]; 0.031 mM for procyanidin B-2,3,3'-di-O-gallate (IC50: 0.031 mM) [Sugatani 2004]; 0.032 mM for theaflavin (IC50: 0.032 mM) [Sugatani 2004]; 0.039 mM for theaflavin-3'-O-gallate (IC50: 0.039 mM) [Sugatani 2004]; 0.046 mM for (-)-epigallocatechin-3-O-gallate (IC50: 0.046 mM) [Sugatani 2004]; 0.058 mM for theaflavin-3-O-gallate (IC50: 0.058 mM) [Sugatani 2004]; 0.066 mM for farnesyl gallate (IC50: 0.066 mM) [Sugatani 2004]; 0.072 mM for (-)-epicatechin-3-O-gallate (IC50: 0.072 mM) [Sugatani 2004]; 0.073 mM for (-)-epigallocatechin (IC50: 0.073 mM) [Sugatani 2004]; 0.089 mM for geranyl gallate (IC50: 0.089 mM) [Sugatani 2004]; 0.091 mM for n-dodecyl gallate (IC50: 0.091 mM) [Sugatani 2004]
KM in Oryctolagus cuniculus: 0.009 mM for 1-O-alkyl-sn-glycero-3-phosphate [Roy Baker 1998]; 0.011 mM for 1-acyl-sn-glycero-3-phosphate [Roy Baker 1998]; 0.018 mM for 1-alkyl-sn-glycero-3-phosphocholine [Roy Baker 1998]; 0.146 mM for acetyl-CoA (microsomal fraction) [Baker 1996]; 0.214 mM for acetyl-CoA (neuronal nuclear fraction) [Baker 1996]
Localisation in Oryctolagus cuniculus: nucleus [Roy Baker 1998]; microsome [Kudolo 1995, Baker 1996]; nucleus (neuronal nuclear fraction) [Baker 1996]
Source tissue in Oryctolagus cuniculus: cerebral cortex [Roy Baker 1998, Baker 1996]; endometrial cell line [Kudolo 1995]; blood platelet [Sugatani 2004]
pH optimum in Oryctolagus cuniculus: 8.4 (assay at) [Roy Baker 1998, Baker 1996]; 7.4 (assay at) [Kudolo 1995]
pH range in Oryctolagus cuniculus: 6-9 (neuronal nuclear fraction and microsomal fraction) [Baker 1996]
Temperature optimum in Oryctolagus cuniculus: 37 °C (assay at) [Roy Baker 1998, Kudolo 1995]

References:
[Lee 1986] Lee, T.C.; Malone, B.; Snyder, F. A new de novo pathway for the formation of 1-alkyl-2-acetyl-sn-glycerols, precursors of platelet activating factor. Biochemical characterization of 1-alkyl-2-lyso-sn-glycero-3-P:acetyl-CoA acetyltransferase in rat spleen (1986), J. Biol. Chem., 261, 5373-5377.
[Gomez-Cambronero 1986] Gomez-Cambronero, J.; Velasco, S.; Sanchez-Crespo, M.; Vivanco, F.; Mato, J.M. Partial purification and characterization of 1-O-alkyl-2-lyso-sn-glycero-3-phosphocholine: acetyl-CoA acetyltransferase from rat spleen (1986), Biochem. J., 237, 439-445.
[Lee 1985] Lee, T.C. Biosynthesis of platelet activating factor. Substrate specificity of 1-alkyl-2-lyso-sn-glycero-3-phosphocholine:acetyl-CoA acetyltransferase in rat spleen microsomes (1985), J. Biol. Chem., 260, 10952-10955.
[Wykle 1980] Wykle, R.L.; Malone, B.; Snyder, F. Enzymatic synthesis of 1-alkyl-2-acetyl-sn-glycero-3-phosphocholine, a hypotensive and platelet-aggregating lipid (1980), J. Biol. Chem., 255, 10256-10260.
[Gomez-Cambronero 1985a] Gomez-Cambronero, J.; Velasco, S.; Mato, J.M.; Sanchez-Crespo, M. Modulation of lyso-platelet activating factor: acetyl-CoA acetyltransferase from rat splenic microsomes. The role of cyclic AMP-dependent protein kinase (1985), Biochim. Biophys. Acta, 845, 516-519.
[Gomez-Cambronero 1985b] Gomez-Cambronero, J.; Nieto, M.L.; Mato, J.M.; Sanchez-Crespo, M. Modulation of lyso-platelet-activating factor: acetyl-CoA acetyltransferase from rat splenic microsomes. The role of calcium ions (1985), Biochim. Biophys. Acta, 845, 511-515.
[Roy Baker 1998] Roy Baker, R.; Chang, H.y. Substrate specificities of neuronal nuclear acetyltransferases involved in the synthesis of platelet-activating factor: Differences in the use of 1-alkyl and 1-acyl lysophospholipid acceptors (1998), Biochim. Biophys. Acta, 1390, 215-224.
[Yamazaki 1994] Yamazaki, R.; Sugatani, J.; Fujii, I.; Kuroyanagi, M.; Umehara, K.; Ueno, A.; Suzuki, Y.; Miwa, M. Development of a novel method for determination of acetyl-CoA:1-alkyl-sn-glycero-3-phosphocholine acetyltransferase activity and its application to screening for acetyltransferase inhibitors. Inhibition by magnolol and honokiol from Magnoliae cortex (1994), Biochem. Pharmacol., 47, 995-1006.
[Svetlov 1997] Svetlov, S.I.; Liu, H.; Chao, W.; Olson, M.S. Regulation of platelet-activating factor (PAF) biosynthesis via coenzyme A-independent transacylase in the macrophage cell line IC-21 stimulated with lipopolysaccharide (1997), Biochim. Biophys. Acta, 1346, 120-130.
[Yanoshita 1996] Yanoshita, R.; Chang, H.W.; Son, K.H.; Kudo, I.; Samejina, Y. Inhibition of lysoPAF acetyltransferase activity by flavonoids (1996), Inflamm. Res., 45, 546-549.
[Nagumo 1999] Nagumo, S.; Fukuju, A.; Takayama, M.; Nagai, M.; Yanoshita, R.; Samejima, Y. Inhibition of lysoPAF acetyltransferase activity by components of licorice root (1999), Biol. Pharm. Bull., 22, 1144-1146.
[Kudolo 1995] Kudolo, G.B.; Yang, Y.Q.; Chen, D.B.; Jones, M.A.; Harper, M.J.K. Differential metabolism of exogenous platelet-activating factor by glandular epithelial and stromal cells of rabbit endometrium (1995), J. Reprod. Fertil., 105, 315-324.
[Ihara 1993] Ihara, Y.; Frenkel, R.A.; Johnston, J.M. Hormonal regulation of platelet-activating factor-acetyltransferase activity in rat tissues (1993), Arch. Biochem. Biophys., 304, 503-507.
[Baker 1996] Baker, R.R.; Chang, H.Y. Alkylglycerophosphate acetyltransferase and lyso platelet activating factor acetyltransferase, two key enzymes in the synthesis of platelet activating factor, are found in neuronal nuclei isolated from cerebral cortex (1996), Biochim. Biophys. Acta, 1302, 257-263.
[Sugatani 2004] Sugatani, J.; Fukazawa, N.; Ujihara, K.; Yoshinari, K.; Abe, I.; Noguchi, H.; Miwa, M. Tea polyphenols inhibit acetyl-CoA:1-alkyl-sn-glycero-3-phosphocholine acetyltransferase (a key enzyme in platelet-activating factor biosynthesis) and platelet-activating factor-induced platelet aggregation (2004), Int. Arch. Allergy Immunol., 134, 17-28.
[Shindou 2005] Shindou, H.; Ishii, S.; Yamamoto, M.; Takeda, K.; Akira, S.; Shimizu, T. Priming effect of lipopolysaccharide on acetyl-Coenzyme A:lyso-platelet-activating factor acetyltransferase is MyD88 and TRIF independent (2005), J. Immunol., 175, 1177-1183.
[Shindou 2007] Shindou, H.; Hishikawa, D.; Nakanishi, H.; Harayama, T.; Ishii, S.; Taguchi, R.; Shimizu, T. A single enzyme catalyzes both platelet-activating factor production and membrane biogenesis of inflammatory cells: cloning and characterization of acetyl-CoA:lyso-PAF acetyltransferase (2007), J. Biol. Chem., 282, 6532-6539.
[Kihara 2008] Kihara, Y.; Yanagida, K.; Masago, K.; Kita, Y.; Hishikawa, D.; Shindou, H.; Ishii, S.; Shimizu, T. Platelet-activating factor production in the spinal cord of experimental allergic encephalomyelitis mice via the group IVA cytosolic phospholipase A2-Lyso-PAFAT axis (2008), J. Immunol., 181, 5008-5014.
[Harayama 2008] Harayama, T.; Shindou, H.; Ogasawara, R.; Suwabe, A.; Shimizu, T. Identification of a novel noninflammatory biosynthetic pathway of platelet-activating factor (2008), J. Biol. Chem., 283, 11097-11106.
[Yamazaki 2013] Yamazaki, Y.; Yasuda, K.; Matsuyama, T.; Ishihara, T.; Higa, R.; Sawairi, T.; Yamaguchi, M.; Egi, M.; Akai, S.; Miyase, T.; Ikari, A.; Miwa, M.; Sugatani, J. A Penicillium sp. F33 metabolite and its synthetic derivatives inhibit acetyl-CoA:1-O-alkyl-sn-glycero-3-phosphocholine acetyltransferase (a key enzyme in platelet-activating factor biosynthesis) and carrageenan-induced paw edema in mice (2013), Biochem. Pharmacol., 86, 632-644.
[Morimoto 2014] Morimoto, R.; Shindou, H.; Tarui, M.; Shimizu, T. Rapid production of platelet-activating factor is induced by protein kinase Calpha-mediated phosphorylation of lysophosphatidylcholine acyltransferase 2 protein (2014), J. Biol. Chem., 289, 15566-15576.
[Tarui 2014] Tarui, M.; Shindou, H.; Kumagai, K.; Morimoto, R.; Harayama, T.; Hashidate, T.; Kojima, H.; Okabe, T.; Nagano, T.; Nagase, T.; Shimizu, T. Selective inhibitors of a PAF biosynthetic enzyme lysophosphatidylcholine acyltransferase 2 (2014), J. Lipid Res., 55, 1386-1396.